Pathway: L-proline biosynthesis
Organism: Shewanella piezotolerans (strain WP3 / JCM 13877)

Class: Amino-acid biosynthesis

Sub-pathway: L-glutamate 5-semialdehyde from L-glutamate
Step 2 of 2: Gamma-glutamyl phosphate reductase, gene proA (swp_1193), UniProt B8CKF0, EC 1.2.1.41
  L-glutamate 5-semialdehyde + phosphate + NADP(+) = L-glutamyl 5-phosphate + NADPH + H(+) [RHEA:19541]
  Location: Cytoplasm
  Evidence for the pathway: by sequence model
